MNXR171080: reaction in the MetaNetX namespace

Reaction: 6 diphosphate (MNXM11) + cyclic hexaadenylate (MNXM746728) = 6 ATP (MNXM3)
Mass and charge balanced.
Compounds:
- diphosphate (MNXM11; chebi:33019), HO7P2, charge -3, SMILES [H]OP(=O)([O-])OP(=O)([O-])[O-]
- cyclic hexaadenylate (MNXM746728; chebi:142456), C60H66N30O36P6, charge -6, SMILES NC1=NC=NC2=C1N=CN2[C@@H]1O[C@@H]2COP(=O)([O-])O[C@H]3[C@@H](O)[C@H](N4C=NC5=C4N=CN=C5N)O[C@@H]3COP(=O)([O-])O[C@H]3[C@@H](O)[C@H](N4C=NC5=C4N=CN=C5N)O[C@@H]3COP(=O)([O-])O[C@H]3[C@@H](O)[C@H](N4C=NC5=C4N=CN=C5N)O[C@@H]3COP(=O)([O-])O[C@H]3[C@@H](O)[C@H](N4C=NC5=C4N=CN=C5N)O[C@@H]3COP(=O)([O-])O[C@H]3[C@@H](O)[C@H](N4C=NC5=C4N=CN=C5N)O[C@@H]3COP(=O)([O-])O[C@H]2[C@H]1O
- ATP (MNXM3; chebi:30616), C10H12N5O13P3, charge -4, SMILES NC1=NC=NC2=C1N=CN2[C@@H]1O[C@H](COP(=O)([O-])OP(=O)([O-])OP(=O)([O-])[O-])[C@@H](O)[C@H]1O

The same reaction in each source database:
- Rhea 58276: 6 ATP = cyclic hexaadenylate + 6 diphosphate
